Caption: ABA metabolic pathway in higher plants. ZEP, zeaxanthin epoxidase; NCED, 9-cisepoxycarotenoid dioxygenase; SDR, short-chain dehydrogenase/reductase; AAO, aldehyde oxidase. CYP707A, abscisic acid-8′-hydroxylase (Leng et al., ).
Paper: Expression of ABA Metabolism-Related Genes Suggests Similarities and Differences Between Seed Dormancy and Bud Dormancy of Peach (Prunus persica). Dongling Wang, et al. Front Plant Sci. 2015;6:1248. PMC4707674, F1
Pathway figure: ABA metabolic pathway in higher plants
